3-((5-(6-((3-chlorophenyl)amino)pyrazinyl)-3-pyridinyl)amino)-1-propanol
Homo sapiens, Comparative Toxicogenomics Database, MeSH C500067

Interactions in context:
- 3-((5-(6-((3-chlorophenyl)amino)pyrazinyl)-3-pyridinyl)amino)-1-propanol binds to and results in decreased activity of CDK1 protein (PMID 15771433)
- 3-((5-(6-((3-chlorophenyl)amino)pyrazinyl)-3-pyridinyl)amino)-1-propanol binds to and results in decreased activity of CDK4 protein (PMID 15771433)
- 3-((5-(6-((3-chlorophenyl)amino)pyrazinyl)-3-pyridinyl)amino)-1-propanol binds to and results in decreased activity of KDR protein (PMID 15771433)
- 3-((5-(6-((3-chlorophenyl)amino)pyrazinyl)-3-pyridinyl)amino)-1-propanol binds to and results in decreased activity of PRKCB protein (PMID 15771433)
- 3-((5-(6-((3-chlorophenyl)amino)pyrazinyl)-3-pyridinyl)amino)-1-propanol binds to and results in decreased activity of PRKCG protein (PMID 15771433)
